AUR1 (SGD:S000001487)
GO-CAM causal activity model. Organism: Saccharomyces cerevisiae S288C.

Annotated activities:
- AUR1 has inositol phosphoceramide synthase activity [PMID 9092515]
- AUR1 acts in sphingolipid biosynthetic process [PMID 9092515]
- AUR1 acts in inositol phosphoceramide metabolic process [PMID 19726565]
Other statements:
- AUR1 (located in Golgi apparatus) [PMID 10888667]
- AUR1 (located in endoplasmic reticulum) [PMID 26928762]
- AUR1 (part of inositol phosphoceramide synthase complex) [PMID 19726565]